One subsystem of iJR904, a genome-scale metabolic model of Escherichia coli str. K-12 substr. MG1655: 4 reactions and 4 genes.

1. Allantoinase, EC 3.5.2.5
   Allantoin + H2O -> Allantoate + H+  (cytosol)
   Genes: allB [b0512]

2. Allantoate amidinohydrolase  reversible, EC 3.5.3.4
   Allantoate + H2O -> (-)-Ureidoglycolate + Urea  (cytosol)
   Genes: allC [b0516]

3. Ureidoglycolate hydrolase, EC 3.5.3.19, 3.5.1.116
   H2O + 2 H+ + (-)-Ureidoglycolate -> CO2 + Glyoxylate + 2 Ammonium  (cytosol)
   Genes: allA [b0505]

4. Cyanate aminohydrolase, EC 4.2.1.104
   Cyanate + 3 H+ + Bicarbonate -> 2 CO2 + Ammonium  (cytosol)
   Genes: cynS [b0340]

Subsystem: Nitrogen Metabolism